MNXR177309: RXN-8755.c

Reaction: 7H-purine (MNXM1102325) + H2O (WATER) = hypoxanthine (MNXM732487)
Not balanced or not checked.
Compounds:
- 7H-purine (MNXM1102325; chebi:17258), C5H4N4, charge 0, SMILES C1=NC=NC2=C1NC=N2
- H2O (WATER; mnx:WATER), H2O, charge 0, SMILES [H]O[H]
- hypoxanthine (MNXM732487; chebi:17368), C5H4N4O, charge 0, SMILES O=C1NC=NC2=C1NC=N2

The same reaction in each source database:
- ModelSEED rxn25128 (RXN-8755.c): H2O + Purine = 2 H+ + HYXN
